NPY (neuropeptide Y)
Signalling relations curated in SPIKE. Organism: Homo sapiens.

- Interacts with: PMCH (IP) [PMID 16189514]; NPY1R (IP) [PMID 16189514]